A human disease entry

Genes
* F5 (coagulation factor V)

Pathways
* Complement and coagulation cascades (hsa04610)

Networks
* Coagulation cascade (nt06514)

Name of this disease: Factor V deficiency
KEGG disease H00220
Also called: Owren disease
Category: Hematologic disease

Factor V deficiency is an autosomal recessive hemorrhagic disorder, which is identified as an inherited resistance to the anticoagulant function of activated protein C.

Classification
* Human diseases in ICD-11 classification > 03 Diseases of the blood or blood-forming organs > Coagulation defects, purpura or other haemorrhagic or related conditions > Coagulation defects > Congenital or constitutional haemorrhagic condition > 3B14  Other inherited coagulation factor deficiency with bleeding tendency
* Pathway-based classification of diseases > Immune system > nt06514  Coagulation cascade

Cross-references
* ICD-11: 3B14.Z
* MeSH: D005166
* OMIM: 227400

References
* Yamakage N et al. A case of coagulation factor V deficiency caused by compound heterozygous mutations in the factor V gene. Haemophilia 12:172-8 (2006) doi:10.1111/j.1365-2516.2006.01206.x
* Guasch JF et al. Severe coagulation factor V deficiency caused by a 4 bp deletion in the factor V gene. Br J Haematol 101:32-9 (1998) PMID:9576178
* De Stefano V and Leone G. Resistance to activated protein C due to mutated factor V as a novel cause of inherited thrombophilia. Haematologica 80:344-56 (1995) PMID:7590506
